4-Chlorobiphenyl: biotransformation pathway (enviPath, EAWAG-BBD)

4-Chlorobiphenyl has been used as a model substrate to investigate polychlorinated biphenyl (PCB) degradation by aerobic bacteria. PCBs are a class of very stable synthetic organic compounds composed of a biphenyl nucleus with 1-10 chlorine substituents. There are 209 different PCB congeners, of which 132 have been identified in different commercial mixtures. PCBs are environmentally persistent, bioaccumulate in food chains and are potentially toxic, prompting efforts to clean up contaminated sites. Bioremediation is being considered as a cheaper, less disruptive and more publicly acceptable alternative to current remediation technologies such as incineration. The EAWAG-BBD also contains the Biphenyl Pathway, which is considered as the degradation model for various PCBs. 4-Chlorobiphenyl is degraded similarly to biphenyl, with 2,3-dioxygenation at the unsubstituted biphenyl ring, followed by rearomatization, and cleavage of this catachol-like ring ([http://www.ncbi.nlm.nih.gov/pubmed/8048958|Fukuda et al., 1994]).